Pathway figure: Role of Melatonin in the Regulation of Pain
Paper: Role of Melatonin in the Regulation of Pain. Shanshan Xie, et al. J Pain Res. 2020;13:331-343. PMC7012243, F1
Automatic matches of the figure's words to Homo sapiens gene names (unchecked): TPH1, AANAT, ASMT, MAOA, AAAS

Caption: The main synthesis and catabolic route of melatonin in vertebrates.Note: The blue arrows represent the anabolic pathway of melatonin and the green arrows represent the catabolic pathway of melatonin.Abbreviations: 5-HT, 5-hydroxytryptophan; TPH, tryptophan hydroxylase; AAAD, aromatic amino acid decarboxylase; SNAT, serotonin N-acetyltransferase; ASMT, acetylserotonin O-methyltransferase; NAS, N-acetylserotonin; 5-MT, 5-methoxytryptamine; AAAs, aryl acylamidases; CYPs, hepatic cytochromes; 6-HMT, 6-hydroxymelatonin; MAO-A, monoamine oxidase A; AFMK, N1-acetyl-N2-formyl-5-methoxykynurenamine; AMK, N1-acetyl-5-methoxykynuramine; 5-ML, 5-methoxychromitol.
